Organism: Hydrogenovibrio crunogenus (strain DSM 25203 / XCL-2) (Thiomicrospira crunogena)

Sub-pathway: pyridoxal 5'-phosphate from pyridoxamine 5'-phosphate
Step 1 of 1: Pyridoxine/pyridoxamine 5'-phosphate oxidase 1, gene pdxH1 (Tcr_0363), UniProt Q31IR4, EC 1.4.3.5
  pyridoxamine 5'-phosphate + O2 + H2O = pyridoxal 5'-phosphate + H2O2 + NH4(+) [RHEA:15817]
  pyridoxine 5'-phosphate + O2 = pyridoxal 5'-phosphate + H2O2 [RHEA:15149]
  Cofactors: FMN
  Function: Catalyzes the oxidation of either pyridoxine 5'-phosphate (PNP) or pyridoxamine 5'-phosphate (PMP) into pyridoxal 5'-phosphate (PLP).
  Evidence for the pathway: by sequence model
Step 1 of 1: Pyridoxine/pyridoxamine 5'-phosphate oxidase 2, gene pdxH2 (Tcr_1992), UniProt Q31E41, EC 1.4.3.5
  pyridoxamine 5'-phosphate + O2 + H2O = pyridoxal 5'-phosphate + H2O2 + NH4(+) [RHEA:15817]
  pyridoxine 5'-phosphate + O2 = pyridoxal 5'-phosphate + H2O2 [RHEA:15149]
  Cofactors: FMN
  Function: Catalyzes the oxidation of either pyridoxine 5'-phosphate (PNP) or pyridoxamine 5'-phosphate (PMP) into pyridoxal 5'-phosphate (PLP).
  Evidence for the pathway: by sequence model

Sub-pathway: pyridoxal 5'-phosphate from pyridoxine 5'-phosphate
Step 1 of 1: Pyridoxine/pyridoxamine 5'-phosphate oxidase 1, gene pdxH1 (Tcr_0363), UniProt Q31IR4, EC 1.4.3.5
  pyridoxamine 5'-phosphate + O2 + H2O = pyridoxal 5'-phosphate + H2O2 + NH4(+) [RHEA:15817]
  pyridoxine 5'-phosphate + O2 = pyridoxal 5'-phosphate + H2O2 [RHEA:15149]
  Cofactors: FMN
  Evidence for the pathway: by sequence model
Step 1 of 1: Pyridoxine/pyridoxamine 5'-phosphate oxidase 2, gene pdxH2 (Tcr_1992), UniProt Q31E41, EC 1.4.3.5
  pyridoxamine 5'-phosphate + O2 + H2O = pyridoxal 5'-phosphate + H2O2 + NH4(+) [RHEA:15817]
  pyridoxine 5'-phosphate + O2 = pyridoxal 5'-phosphate + H2O2 [RHEA:15149]
  Cofactors: FMN
  Evidence for the pathway: by sequence model

Pathway: pyridoxal 5'-phosphate salvage (cofactor metabolism) in Hydrogenovibrio crunogenus (strain DSM 25203 / XCL-2) (Thiomicrospira crunogena).
